chromatin structure-remodeling complex subunit RSC1/2
KEGG ortholog K11756
Symbol: RSC1_2

Functional classification:
- KEGG Orthology (KO) > Brite Hierarchies > Protein families: genetic information processing > Transcription machinery
- KEGG Orthology (KO) > Brite Hierarchies > Protein families: genetic information processing > Chromosome and associated proteins
- Transcription machinery > Eukaryotic type > RNA polymerase II system > Coactivators > RSC complex
- Chromosome and associated proteins > Eukaryotic type > Chromatin remodeling factors > RSC complex

Genes in model organisms:
- Saccharomyces cerevisiae (budding yeast): RSC1, RSC2
- Schizosaccharomyces pombe (fission yeast): rsc1

References:
- Moreira JM and Holmberg S. Transcriptional repression of the yeast CHA1 gene requires the chromatin-remodeling complex RSC. EMBO J 18:2836-44 (1999) PMID:10329629
